Pathway figure: For combining inhibition of the adenosinergic pathway and other cancer immunotherapies
Paper: The progress and prospects of targeting the adenosine pathway in cancer immunotherapy. Yuying Yang, et al. Biomark Res. 2025;13(NA). PMC12090549, F5
Candidate Homo sapiens genes, from OCR of the figure and alias matching: ADA, CD28, APC

Caption: Potential for combining inhibition of the adenosinergic pathway and other cancer immunotherapies. Co-targeting key components of the adenosinergic pathway, such as A2AR, A2BR, CD39, and CD73, offers synergistic therapeutic potential by modulating both tumor and immune cells. Furthermore, adenosinergic pathway inhibitors may be effectively combined with other cancer immunotherapies, such as immune checkpoint blockade (ICB) and adoptive cellular therapy (ACT), to improve treatment outcomes across various cancers. This strategy is under active investigation and will be further evaluated in large-scale clinical trials. Additionally, targeting adenosine deaminase (e.g., PEG-ADA), which promotes inosine generation, remains a potential approach, though it has yet to be tested
